Ortholog: O16-antigen biosynthesis glucosyltransferase
KEGG ortholog K23073
Symbol: wbbK

[Pathways]
- O-Antigen repeat unit biosynthesis (map00542)

[Functional classification]
- KEGG Orthology (KO) > Brite Hierarchies > Protein families: metabolism > Lipopolysaccharide biosynthesis proteins
- Lipopolysaccharide biosynthesis proteins > O-antigen repeat unit

[Genes in model organisms]
- Escherichia coli K-12 MG1655: wbbK

[Cross-references]
- COG: COG0438
- CAZy: GT4

[References]
- Stevenson G et al. Structure of the O antigen of Escherichia coli K-12 and the sequence of its rfb gene cluster. J Bacteriol 176:4144-56 (1994) PMID:7517391
